MNXR120341: reaction in the MetaNetX namespace

Reaction: diphosphate (MNXM11) + prefusarin (MNXM148466) + NADP(+) (MNXM5) + AMP (MNXM728294) + a soluble [acyl-carrier protein] (MNXM740695) + H2O (WATER) = a (5E,7E,9E,11E,13Z)-5,9,11,13-tetramethylpentadeca-5,7,9,11,13-pentaene-2,4-dioyl-[acp] (MNXM147639) + L-homoserine (MNXM353) + ATP (MNXM3) + NADPH (MNXM738702)
Mass and charge balanced.
Compounds:
- diphosphate (MNXM11; chebi:33019), HO7P2, charge -3, SMILES [H]OP(=O)([O-])OP(=O)([O-])[O-]
- prefusarin (MNXM148466; metacycM:CPD-18058), C22H29NO3, charge 0, SMILES C/C=C(C)\C=C(C)\C=C(C)\C=C\C=C(/C)C(=O)C1=CC(CCO)NC1=O
- NADP(+) (MNXM5; chebi:58349), C21H25N7O17P3, charge -3, SMILES NC(=O)C1=CC=C[N+]([C@@H]2O[C@H](COP(=O)([O-])OP(=O)([O-])OC[C@H]3O[C@@H](N4C=NC5=C4N=CN=C5N)[C@H](OP(=O)([O-])[O-])[C@@H]3O)[C@@H](O)[C@H]2O)=C1
- AMP (MNXM728294; chebi:456215), C10H12N5O7P, charge -2, SMILES NC1=NC=NC2=C1N=CN2[C@@H]1O[C@H](COP(=O)([O-])[O-])[C@@H](O)[C@H]1O
- a soluble [acyl-carrier protein] (MNXM740695; metacycM:ACP), C14H25N3O8PS*2, charge -1, SMILES [*]N[C@@H](COP(=O)([O-])OCC(C)(C)[C@@H](O)C(=O)NCCC(=O)NCCS)C([*])=O
- H2O (WATER; mnx:WATER), H2O, charge 0, SMILES [H]O[H]
- a (5E,7E,9E,11E,13Z)-5,9,11,13-tetramethylpentadeca-5,7,9,11,13-pentaene-2,4-dioyl-[acp] (MNXM147639; metacycM:CPD-18059), C32H47N3O10PS*2, charge -1, SMILES [*]N[C@@H](COP(=O)([O-])OCC(C)(C)[C@@H](O)C(=O)NCCC(=O)NCCSC(=O)CC(=O)/C(C)=C/C=C/C(C)=C/C(C)=C/C(C)=C\C)C([*])=O
- L-homoserine (MNXM353; chebi:57476), C4H9NO3, charge 0, SMILES [NH3+][C@@H](CCO)C(=O)[O-]
- ATP (MNXM3; chebi:30616), C10H12N5O13P3, charge -4, SMILES NC1=NC=NC2=C1N=CN2[C@@H]1O[C@H](COP(=O)([O-])OP(=O)([O-])OP(=O)([O-])[O-])[C@@H](O)[C@H]1O
- NADPH (MNXM738702; chebi:57783), C21H26N7O17P3, charge -4, SMILES NC(=O)C1=CN([C@@H]2O[C@H](COP(=O)([O-])OP(=O)([O-])OC[C@H]3O[C@@H](N4C=NC5=C4N=CN=C5N)[C@H](OP(=O)([O-])[O-])[C@@H]3O)[C@@H](O)[C@H]2O)C=CC1
EC numbers: 6.3.2

The same reaction in each source database:
- MetaCyc RXN-16739: a (5E,7E,9E,11E,13Z)-5,9,11,13-tetramethylpentadeca-5,7,9,11,13-pentaene-2,4-dioyl-[acp] + L-homoserine + ATP + NADPH => prefusarin + a soluble [acyl-carrier protein] + AMP + diphosphate + NADP+ + H2O
